MNXR154774: ASNS3 1

Reaction: L-asparagine (MNXM1107821) + diphosphate (MNXM11) + AMP (MNXM728294) + L-glutamate (MNXM741173) = L-aspartate (MNXM1364497) + L-glutamine (MNXM37) + ATP (MNXM3) + NH4(+) (MNXM729302)
Not balanced or not checked.
Compounds:
- L-asparagine (MNXM1107821; chebi:58048), C4H8N2O3, charge 0, SMILES NC(=O)C[C@H]([NH3+])C(=O)[O-]
- diphosphate (MNXM11; chebi:33019), HO7P2, charge -3, SMILES [H]OP(=O)([O-])OP(=O)([O-])[O-]
- AMP (MNXM728294; chebi:456215), C10H12N5O7P, charge -2, SMILES NC1=NC=NC2=C1N=CN2[C@@H]1O[C@H](COP(=O)([O-])[O-])[C@@H](O)[C@H]1O
- L-glutamate (MNXM741173; chebi:29985), C5H8NO4, charge -1, SMILES [NH3+][C@@H](CCC(=O)[O-])C(=O)[O-]
- L-aspartate (MNXM1364497; chebi:29991), C4H6NO4, charge -1, SMILES [NH3+][C@@H](CC(=O)[O-])C(=O)[O-]
- L-glutamine (MNXM37; chebi:58359), C5H10N2O3, charge 0, SMILES NC(=O)CC[C@H]([NH3+])C(=O)[O-]
- ATP (MNXM3; chebi:30616), C10H12N5O13P3, charge -4, SMILES NC1=NC=NC2=C1N=CN2[C@@H]1O[C@H](COP(=O)([O-])OP(=O)([O-])OP(=O)([O-])[O-])[C@@H](O)[C@H]1O
- NH4(+) (MNXM729302; chebi:28938), H4N, charge 1, SMILES [H][N+]([H])([H])[H]

The same reaction in each source database:
- BiGG ASNS3_1 (ASNS3 1): AMP C10H12N5O7P + L-Asparagine + L-Glutamate + Diphosphate = L-Aspartate + ATP C10H12N5O13P3 + L-Glutamine + Ammonium
